Type: synthetic organic

Targets:
- epidermal growth factor receptor [EGFR] (inhibitor, inhibition; pIC50 8.1; human; PMID 21306821)
- erb-b2 receptor tyrosine kinase 2 [ERBB2] (inhibitor, inhibition; pIC50 8.3; human; PMID 21306821)
- erb-b2 receptor tyrosine kinase 4 [ERBB4] (inhibitor, inhibition; pIC50 7.6; human; PMID 21306821)

Ligand: poziotinib